MNXR123333: reaction in the MetaNetX namespace

Reaction: C-terminal L-glutamyl-L-glutamate residue + ADP + phosphate = ATP + L-glutamo group + L-glutamate
Not balanced or not checked.
EC numbers: 6.3.2

The same reaction in each source database:
- MetaCyc RXN0-6726: a [protein] C-terminal L-glutamate + L-glutamate + ATP => a [protein] C-terminal alpha-L-glutamate-alpha-L-glutamate + ADP + phosphate + H+
